Caption: Putative lincomycin biosynthetic pathway in Streptomyces lincolnensis. LSM: lincosamide; EGT: ergothioneine; PPL: 4-propyl-l-proline; SAM: S-adenosylmethionine; SAH: S-adenosylhomocysteine; MSH: mycothiol; GlcN-Ins: 1-O-glucosamine-d-myo-inositol
Paper: Comparative transcriptomic analysis reveals the significant pleiotropic regulatory effects of LmbU on lincomycin biosynthesis. Chun-Yan Lin, et al. Microb Cell Fact. 2020;19:30. PMC7014725, F1
Pathway figure: Putative lincomycin biosynthetic pathway in Streptomyces lincolnensis
